Left side:
- (S)-norreticuline [(S)-norreticuline(1+)]: CHEBI:143273; formula C18H22NO4, charge 1; SMILES COc1ccc(C[C@@H]2[NH2+]CCc3cc(OC)c(O)cc32)cc1O
- S-adenosyl-L-methionine [S-adenosyl-L-methionine zwitterion]: CHEBI:59789; formula C15H23N6O5S, charge 1; SMILES C[S+](CC[C@H]([NH3+])C(=O)[O-])C[C@H]1O[C@@H](n2cnc3c(N)ncnc32)[C@H](O)[C@@H]1O
Right side:
- (S)-norcodamine [(S)-norcodamine(1+)]: CHEBI:143271; formula C19H24NO4, charge 1; SMILES COc1cc2c(cc1O)[C@H](Cc1ccc(OC)c(OC)c1)[NH2+]CC2
- S-adenosyl-L-homocysteine [S-adenosyl-L-homocysteine zwitterion]: CHEBI:57856; formula C14H20N6O5S, charge 0; SMILES Nc1ncnc2c1ncn2[C@@H]1O[C@H](CSCC[C@H]([NH3+])C(=O)[O-])[C@@H](O)[C@H]1O
- H(+) [hydron]: CHEBI:15378; formula H, charge 1; SMILES [H+]
Reaction SMILES (left to right): COC1=CC=C(C[C@@H]2[NH2+]CCC3=C2C=C(O)C(OC)=C3)C=C1O.C[S+](CC[C@H]([NH3+])C(=O)[O-])C[C@H]1O[C@@H](N2C=NC3=C2N=CN=C3N)[C@H](O)[C@@H]1O>>COC1=CC2=C(C=C1O)[C@H](CC1=CC=C(OC)C(OC)=C1)[NH2+]CC2.NC1=NC=NC2=C1N=CN2[C@@H]1O[C@H](CSCC[C@H]([NH3+])C(=O)[O-])[C@@H](O)[C@H]1O.[H+]
Status: approved, chemically balanced.

Enzymes curated in Swiss-Prot (1 proteins, 1 organisms):
- Papaver somniferum (Opium poppy): SOMT1, Scoulerine-9-O-methyltransferase 1 (I3V6A7; physiological direction left-to-right; experimental; PMID:22535422)

Literature: PMID:22535422

These participants make up RHEA:22180: (S)-norreticuline + S-adenosyl-L-methionine = (S)-norcodamine + S-adenosyl-L-homocysteine + H(+)
